Sepsis LysoPC Pathway (PW127020)

Organism: Homo sapiens
Category: Disease

Proteins:
Serum albumin (ALB, P02768); Lysophospholipid acyltransferase 5 (LPCAT3, Q6P1A2); Cytosolic phospholipase A2 (PLA2G4A, P47712); Phosphatidylcholine-sterol acyltransferase (LCAT, P04180)

Compounds and other labels in the diagram:
Acetyl-CoA; Calcium; Choline; Liver; LysoPC; Lysophosphatidic acid

References:
PMID 33134953, PMID 30845751, PMID 34087197